MNXR133540: protein O-GlcNAcase

Reaction: 4-Methylumbelliferyl-beta-N-acetylglucosaminide + H2O = N-acetyl-beta-D-glucosamine + 4-methylumbelliferone
Not balanced or not checked.
Compounds:
- 4-Methylumbelliferyl-beta-N-acetylglucosaminide (MNXM166441; sabiorkM:23010)
- H2O (WATER; mnx:WATER), H2O, charge 0, SMILES [H]O[H]
- N-acetyl-beta-D-glucosamine (MNXM2138; chebi:28009), C8H15NO6, charge 0, SMILES CC(=O)N[C@@H]1[C@@H](O)[C@H](O)[C@@H](CO)O[C@H]1O
- 4-methylumbelliferone (MNXM3866; chebi:17224), C10H8O3, charge 0, SMILES CC1=CC(=O)OC2=C1C=CC(O)=C2
EC numbers: 3.2.1.169 (protein O-GlcNAcase); 3.2.1.52 (beta-N-acetylhexosaminidase); 3.2.1.96 (mannosyl-glycoprotein endo-beta-N-acetylglucosaminidase)

The same reaction in each source database:
- SABIO-RK 7905: H2O + 4-Methylumbelliferyl-beta-N-acetylglucosaminide = 4-Methylumbelliferone + N-Acetyl-beta-D-glucosamine
